[2Fe-2S] iron-sulfur cluster biosynthesis
Source: HumanCyc, through Pathway Commons. Organism: Homo sapiens.
These relations were computed from reaction records, so a cited paper may support only one of the underlying steps.

Network:
L-cysteine zwitterion is used to produce L-alanine zwitterion [PMID 10639125, 11302742, 12785837, 12886008, 12947415, 12970193 and 17 more].

Genes (0): 
Small molecules (2): L-alanine zwitterion; L-cysteine zwitterion